Chromatin remodeling complex (TACC2, TACC3, PCAF)

Organism: Homo sapiens

Subunits:
Histone acetyltransferase KAT2B (KAT2B, UniProt Q92831), EC 2.3.1.48. Functions as a histone acetyltransferase (HAT) to promote transcriptional activation. Has significant histone acetyltransferase activity with core histones (H3 and H4), and also with nucleosome core particles. Inhibits cell-cycle progression and counteracts the mitogenic activity of the adenoviral oncoprotein E1A. In case of HIV-1 infection, it is recruited by the viral protein Tat. Regulates Tat's transactivating activity and may help inducing chromatin remodeling of proviral genes.
Transforming acidic coiled-coil-containing protein 2 (TACC2, UniProt O95359). Plays a role in the microtubule-dependent coupling of the nucleus and the centrosome. Involved in the processes that regulate centrosome-mediated interkinetic nuclear migration (INM) of neural progenitors (By similarity). May play a role in organizing centrosomal microtubules. May act as a tumor suppressor protein. May represent a tumor progression marker.
Transforming acidic coiled-coil-containing protein 3 (TACC3, UniProt Q9Y6A5). Plays a role in the microtubule-dependent coupling of the nucleus and the centrosome. Involved in the processes that regulate centrosome-mediated interkinetic nuclear migration (INM) of neural progenitors (By similarity). May be involved in the control of cell growth and differentiation. May contribute to cancer.